# para-Aramid fibrils
KEGG compound C19330
Also called: Kevlar 49

[Properties]
  Formula: (C14H10N2O2)n

[Cross-references]
  CAS: 24938-64-5
  PubChem: 124490002
  ChEBI: 82391
